Organism: Saccharopolyspora erythraea NRRL 2338
Source: CollecTF

Activated targets (12):
- glnA (SACE_1623), type I glutamate--ammonia ligase: site TTAACGCCCGCGAAAC at NC_009142.1:1793130-1793145, EMSA, Motif-discovery, PMID 24931311; site TTAACGCCCGCGAAAC at NC_009142.1:1793130-1793145, Consensus search, EMSA, Motif-discovery, qRT-PCR [RNA], PMID 24931311
- gltB (SACE_5742), glutamate synthase large subunit: site TTAACAGTCAAGATAC at NC_009142.1:6455263-6455278, EMSA, Motif-discovery, PMID 24931311; site TTAACAGTCAAGATAC at NC_009142.1:6455263-6455278, Consensus search, EMSA, Motif-discovery, qRT-PCR [RNA], PMID 24931311
- SACE_RS29070 (SACE_6062), ammonium transporter: site TTCACGCTCCGGAAAC at NC_009142.1:6799671-6799686, EMSA, Motif-discovery, PMID 24931311; site TTCACGCTCCGGAAAC at NC_009142.1:6799671-6799686, Consensus search, EMSA, Motif-discovery, qRT-PCR [RNA], PMID 24931311
- SACE_RS03115 (SACE_0634), urease subunit gamma: site CAAACGCCTGAAAAAA at NC_009142.1:697443-697458, EMSA, Motif-discovery, PMID 24931311; site CAAACGCCTGAAAAAA at NC_009142.1:697443-697458, Consensus search, EMSA, Motif-discovery, qRT-PCR [RNA], PMID 24931311
- SACE_RS14325 (SACE_2953), aspartate/glutamate racemase family protein: site GCAACCCGCCGGTAAC at NC_009142.1:3236574-3236589, Consensus search, EMSA, Motif-discovery, qRT-PCR [RNA], PMID 24931311
- SACE_RS15015 (SACE_3095), type I glutamate--ammonia ligase: site GGCACAGACCCGAATC at NC_009142.1:3404936-3404951, Consensus search, EMSA, Motif-discovery, qRT-PCR [RNA], PMID 24931311
- ureA (SACE_3484), urease subunit gamma: site AGCACAATGGTGAAAT at NC_009142.1:3840205-3840220, Consensus search, EMSA, Motif-discovery, qRT-PCR [RNA], PMID 24931311
- SACE_RS18415 (SACE_3799), nitrate/nitrite transporter: site TTTGCATCTCGGTAAC at NC_009142.1:4155500-4155515, Consensus search, EMSA, Motif-discovery, qRT-PCR [RNA], PMID 24931311
- gltB (SACE_3998), glutamate synthase large subunit: site GCTACCGTTAAGTAAC at NC_009142.1:4392581-4392596, Consensus search, EMSA, Motif-discovery, qRT-PCR [RNA], PMID 24931311
- SACE_RS25855 (SACE_5355), glutamine synthetase family protein: site CGCACAACGACGACAC at NC_009142.1:5994576-5994591, Consensus search, EMSA, Motif-discovery, qRT-PCR [RNA], PMID 24931311
- SACE_RS28195 (SACE_5883), amino-acid N-acetyltransferase: site GCAACCGCGGCGAAAC at NC_009142.1:6605110-6605125, Consensus search, EMSA, Motif-discovery, qRT-PCR [RNA], PMID 24931311
- SACE_RS34275 (SACE_7101), winged helix-turn-helix transcriptional regulator: site GACACATGCCCGTAAC at NC_009142.1:7909868-7909883, Consensus search, EMSA, Motif-discovery, qRT-PCR [RNA], PMID 24931311

Repressed targets (13):
- SACE_RS07965 (SACE_1618), type 1 glutamine amidotransferase: site TCAACAGCTCAGAAAC at NC_009142.1:1785104-1785119, EMSA, Motif-discovery, PMID 24931311; site TCAACAGCTCAGAAAC at NC_009142.1:1785104-1785119, Consensus search, EMSA, Motif-discovery, qRT-PCR [RNA], PMID 24931311
- SACE_RS24515 (SACE_5070), dicarboxylate/amino acid:cation symporter: site TGAGCAACCGCGAAAC at NC_009142.1:5658177-5658192, EMSA, Motif-discovery, PMID 24931311; site GCAACATGTGGTTCAC at NC_009142.1:5658043-5658058, Consensus search, EMSA, Motif-discovery, qRT-PCR [RNA], PMID 24931311
- SACE_RS13720 (SACE_2830), dicarboxylate/amino acid:cation symporter: site TCAACTTTTCCTCAAC at NC_009142.1:3088632-3088647, EMSA, Motif-discovery, PMID 24931311; site TCAACTTTTCCTCAAC at NC_009142.1:3088632-3088647, Consensus search, EMSA, Motif-discovery, qRT-PCR [RNA], PMID 24931311
- gdhA (SACE_5979), NADP-specific glutamate dehydrogenase: site TTATCGTTCCAGCAAC at NC_009142.1:6713007-6713022, EMSA, Motif-discovery, PMID 24931311; site TTATCGTTCCAGCAAC at NC_009142.1:6713007-6713022, Consensus search, EMSA, Motif-discovery, qRT-PCR [RNA], PMID 24931311
- SACE_RS06485 (SACE_1325), NAD-glutamate dehydrogenase: site AGCAGCACTGGGAATC at NC_009142.1:1466431-1466446, Consensus search, EMSA, Motif-discovery, qRT-PCR [RNA], PMID 24931311
- SACE_RS07230 (SACE_1476), nitrite/sulfite reductase: site GCAACGCTGCGGAAAC at NC_009142.1:1629623-1629638, Consensus search, EMSA, Motif-discovery, qRT-PCR [RNA], PMID 24931311
- SACE_RS07910 (SACE_1610), NAD+ synthase: site GTTACATGCCGGACGC at NC_009142.1:1767892-1767907, Consensus search, EMSA, Motif-discovery, qRT-PCR [RNA], PMID 24931311
- glnA (SACE_1613), type I glutamate--ammonia ligase: site CGCACCCTGGAGGAAC at NC_009142.1:1771309-1771324, Consensus search, EMSA, Motif-discovery, qRT-PCR [RNA], PMID 24931311
- SACE_RS08595 (SACE_1746), amino acid ABC transporter ATP-binding protein: site GACACGATGGCCGAAA at NC_009142.1:1923822-1923837, Consensus search, EMSA, Motif-discovery, qRT-PCR [RNA], PMID 24931311
- SACE_RS19750 (SACE_4070), nitrate reductase subunit alpha: site TGAACAATGCCGCAAA at NC_009142.1:4478535-4478550, Consensus search, EMSA, Motif-discovery, qRT-PCR [RNA], PMID 24931311
- SACE_RS28015 (SACE_5845), nitric oxide synthase oxygenase: site TTAGCGCGACGGAAAC at NC_009142.1:6562196-6562211, Consensus search, EMSA, Motif-discovery, qRT-PCR [RNA], PMID 24931311
- SACE_RS35020 (SACE_7255), nitric oxide synthase oxygenase: site GTCACGGACCCGTAAA at NC_009142.1:8061270-8061285, Consensus search, EMSA, Motif-discovery, qRT-PCR [RNA], PMID 24931311
- SACE_RS35170 (SACE_7286), ABC transporter substrate-binding protein: site GTAACGCGTTCGAAAC at NC_009142.1:8094418-8094433, Consensus search, EMSA, Motif-discovery, qRT-PCR [RNA], PMID 24931311

Regulon: GlnR regulon
Regulator gene: A4FQD5, winged helix-turn-helix transcriptional regulator
